Guanosine Triphosphate
Homo sapiens, Comparative Toxicogenomics Database, MeSH D006160

Guanosine Triphosphate binds to protein:
- HRH3 (PMID 21634396)
- KRAS (PMID 28154176)
- TGM2 (PMID 15556610)

Guanosine Triphosphate results in increased secretion of protein modified form:
- APP (PMID 22906069)

Guanosine Triphosphate results in decreased activity of protein:
- FUT8 (PMID 12770769)

Guanosine Triphosphate results in increased expression of protein:
- GYPA (PMID 17002868)

Guanosine Triphosphate binds to protein mutant form:
- KRAS (PMID 28154176)

Interactions in context:
- ABCB1 protein results in increased hydrolysis of Guanosine Triphosphate (PMID 2900677)
- Resveratrol promotes the reaction [CDC42 protein binds to Guanosine Triphosphate] (PMID 15217905)
- Risedronic Acid results in increased abundance of [Guanosine Triphosphate binds to CDC42 protein] (PMID 16734383)
- Zoledronic Acid results in increased expression of [CDC42 protein binds to Guanosine Triphosphate] (PMID 28871336)
- [dicyanocobinamide results in increased activity of [GUCY1A1 protein binds to GUCY1B1 protein]] which results in increased metabolism of Guanosine Triphosphate (PMID 22171090)
- Guanosine Triphosphate inhibits the reaction [Cesium-137 results in increased expression of and affects the localization of H2AX protein modified form] (PMID 32941855)
- [Enzyme Inhibitors binds to and results in decreased activity of SOS1 protein] inhibits the reaction [HRAS protein binds to Guanosine Triphosphate] (PMID 25825487)
- Guanosine Triphosphate analog affects the reaction [Histamine inhibits the reaction [Pyrilamine binds to HRH1 protein]] (PMID 2419744)
- 6-(4-(3-(2-methylpyrrolidin-1-yl)propoxy)phenyl)-2H-pyridazin-3-one inhibits the reaction [alpha-methylhistamine promotes the reaction [Guanosine Triphosphate binds to HRH3 protein]] (PMID 21634396)
- alpha-methylhistamine promotes the reaction [Guanosine Triphosphate binds to HRH3 protein] (PMID 21634396)
- KRAS protein mutant form inhibits the reaction [RASA1 protein promotes the reaction [KRAS protein results in increased hydrolysis of Guanosine Triphosphate]] (PMID 28154176)
- KRAS protein mutant form results in increased hydrolysis of Guanosine Triphosphate (PMID 28154176)
- KRAS protein results in increased hydrolysis of Guanosine Triphosphate (PMID 28154176)
- RASA1 protein promotes the reaction [KRAS protein results in increased hydrolysis of Guanosine Triphosphate] (PMID 28154176)
- LRRK2 protein binds to Guanosine Triphosphate (PMID 24942733)
- sodium arsenite inhibits the reaction [LRRK2 protein binds to Guanosine Triphosphate] (PMID 24942733)
- Guanosine Triphosphate inhibits the reaction [Carbaryl inhibits the reaction [Melatonin binds to MTNR1B protein]] (PMID 28027439)
- Guanosine Triphosphate inhibits the reaction [Carbofuran inhibits the reaction [Melatonin binds to MTNR1B protein]] (PMID 28027439)
- [Guanosine Triphosphate co-treated with Lithium] results in decreased activity of POMC protein modified form (PMID 2550106)
- [Guanosine Triphosphate co-treated with Potassium] results in decreased activity of POMC protein modified form (PMID 2550106)
- [Guanosine Triphosphate co-treated with Sodium Chloride] results in decreased activity of POMC protein modified form (PMID 2550106)
- Risedronic Acid results in increased abundance of [Guanosine Triphosphate binds to RAC1 protein] (PMID 16734383)
- Zoledronic Acid results in increased expression of [RAC1 protein binds to Guanosine Triphosphate] (PMID 28871336)
- [Pentoxifylline results in increased abundance of Cyclic AMP] results in increased abundance of [RAP1B protein binds to Guanosine Triphosphate] (PMID 21693435)
- Asbestos, Crocidolite inhibits the reaction [RHOA protein binds to Guanosine Triphosphate] (PMID 21257924)
- Cadmium Chloride promotes the reaction [RHOA protein binds to Guanosine Triphosphate] (PMID 26220685)
- Dronabinol inhibits the reaction [Guanosine Triphosphate binds to and results in increased activity of RHOA protein] (PMID 29307655)
- Guanosine Triphosphate binds to and results in increased activity of RHOA protein (PMID 29307655)
- RHOA protein binds to Guanosine Triphosphate (PMID 21257924)
- Risedronic Acid results in increased abundance of [Guanosine Triphosphate binds to RHOA protein] (PMID 16734383)
- tempol inhibits the reaction [Asbestos, Crocidolite inhibits the reaction [RHOA protein binds to Guanosine Triphosphate]] (PMID 21257924)
- tempol inhibits the reaction [Vitamin K 3 inhibits the reaction [RHOA protein binds to Guanosine Triphosphate]] (PMID 21257924)
- Vitamin K 3 inhibits the reaction [RHOA protein binds to Guanosine Triphosphate] (PMID 21257924)
- Zoledronic Acid results in increased expression of [RHOA protein binds to Guanosine Triphosphate] (PMID 28871336)
- Guanosine Triphosphate inhibits the reaction [Cesium-137 results in increased expression of and affects the localization of TP53BP1 protein] (PMID 32941855)

Effects on cell and tissue processes:
- Guanosine Triphosphate inhibits the reaction [Acetyl Coenzyme A results in increased cell death], in Neurons, Cell Line, Tumor (PMID 22906069)
- Guanosine Triphosphate inhibits the reaction [Rotenone results in increased cell death], in Neurons, Cell Line, Tumor (PMID 22906069)
- Guanosine Triphosphate inhibits the reaction [Cesium-137 results in increased cellular response to gamma radiation], in Bronchi, Epithelial Cells, Cell Line, Transformed (PMID 32941855)
- [[Plasticizers co-treated with Cosmetics co-treated with Flame Retardants co-treated with perfluorooctanoic acid co-treated with Phytoestrogens] affects GTP metabolic process] which affects the abundance of Guanosine Triphosphate, in MCF-7 Cells (PMID 33325755)
- Guanosine Triphosphate inhibits the reaction [Cesium-137 results in increased positive regulation of response to DNA damage stimulus], in Bronchi, Epithelial Cells, Cell Line, Transformed, Chromosomes (PMID 32941855)
- Guanosine Triphosphate inhibits the reaction [[Cesium-137 results in increased positive regulation of response to DNA damage stimulus] which results in increased expression of and affects the localization of H2AX protein modified form], in Bronchi, Epithelial Cells, Cell Line, Transformed, Chromosomes (PMID 32941855)
- Guanosine Triphosphate inhibits the reaction [[Cesium-137 results in increased positive regulation of response to DNA damage stimulus] which results in increased expression of and affects the localization of TP53BP1 protein], in Bronchi, Epithelial Cells, Cell Line, Transformed, Chromosomes (PMID 32941855)
